24,25-epoxycholesterol
Mus musculus, Comparative Toxicogenomics Database, MeSH C028358

Interactions in context:
- SULT2B1 protein inhibits the reaction [3,5-diethoxycarbonyl-1,4-dihydrocollidine results in increased abundance of 24,25-epoxycholesterol] (PMID 27052460)

Effects on cell and tissue processes:
- [3,5-diethoxycarbonyl-1,4-dihydrocollidine results in increased positive regulation of cholesterol metabolic process] which results in increased abundance of 24,25-epoxycholesterol, in Liver, Multipotent Stem Cells (PMID 27052460)
